Cytochrome-cbb-ox (cpd18081) in ModelSEED biochemistry

formula C42H42FeN8O8R4S2, charge 0

Formed in:
- 0.5 O2 [inside] + 4 H+ [inside] + Cytochrome-cbb-red [inside] <=> H2O [inside] + 2 H+ [outside] + Cytochrome-cbb-ox [inside] (rxn14426)
Consumed in:
- Ubiquinol-8 [inside] + Cytochrome-cbb-ox [inside] <=> 2 H+ [outside] + Ubiquinone-8 [inside] + Cytochrome-cbb-red [inside] (rxn14425)
- 2 Cytochrome c2+ + Cytochrome-cbb-ox <=> 2 H+ + 2 Cytochrome c3+ + Cytochrome-cbb-red (rxn60859)